ATG14
Type: protein
Organism: Homo sapiens
Identifier: Q6ZNE5
Protein name: Beclin 1-associated autophagy-related key regulator

Targets:
ATG14 up-regulates the activity of PIK3C3 by binding. PMID 19270693
ATG14 is a component of Vps34 Complex I (complex). PMID 30397185